A compound

[Properties]
- Formula: Ca
- Exact mass: 39.9626
- Mol weight: 40.08

[Pathways]
- MAPK signaling pathway (map04010)
- ErbB signaling pathway (map04012)
- Ras signaling pathway (map04014)
- Rap1 signaling pathway (map04015)
- Calcium signaling pathway (map04020)
- cGMP-PKG signaling pathway (map04022)
- cAMP signaling pathway (map04024)
- Chemokine signaling pathway (map04062)
- NF-kappa B signaling pathway (map04064)
- HIF-1 signaling pathway (map04066)
- Phosphatidylinositol signaling system (map04070)
- Phospholipase D signaling pathway (map04072)
- Plant hormone signal transduction (map04075)
- Neuroactive ligand signaling (map04082)
- Oocyte meiosis (map04114)
- Protein processing in endoplasmic reticulum (map04141)
- AMPK signaling pathway (map04152)
- Apoptosis (map04210)
- Longevity regulating pathway (map04211)
- Necroptosis (map04217)
- Cellular senescence (map04218)
- Cardiac muscle contraction (map04260)
- Adrenergic signaling in cardiomyocytes (map04261)
- Vascular smooth muscle contraction (map04270)
- Wnt signaling pathway (map04310)
- Axon guidance (map04360)
- Axon regeneration (map04361)
- VEGF signaling pathway (map04370)
- Apelin signaling pathway (map04371)
- Osteoclast differentiation (map04380)
- Cornified envelope formation (map04382)
- IgSF CAM signaling (map04517)
- Tight junction (map04530)
- Gap junction (map04540)
- Platelet activation (map04611)
- Neutrophil extracellular trap formation (map04613)
- NOD-like receptor signaling pathway (map04621)
- C-type lectin receptor signaling pathway (map04625)
- Plant-pathogen interaction (map04626)
- Natural killer cell mediated cytotoxicity (map04650)
- Th1 and Th2 cell differentiation (map04658)
- Th17 cell differentiation (map04659)
- T cell receptor signaling pathway (map04660)
- B cell receptor signaling pathway (map04662)
- Fc epsilon RI signaling pathway (map04664)
- Fc gamma R-mediated phagocytosis (map04666)
- Leukocyte transendothelial migration (map04670)
- Circadian rhythm (map04710)
- Circadian entrainment (map04713)
- Long-term potentiation (map04720)
- Synaptic vesicle cycle (map04721)
- Neurotrophin signaling pathway (map04722)
- Retrograde endocannabinoid signaling (map04723)
- Glutamatergic synapse (map04724)
- Cholinergic synapse (map04725)
- Serotonergic synapse (map04726)
- GABAergic synapse (map04727)
- Dopaminergic synapse (map04728)
- Long-term depression (map04730)
- Olfactory transduction (map04740)
- Taste transduction (map04742)
- Phototransduction (map04744)
- Phototransduction - fly (map04745)
- Inflammatory mediator regulation of TRP channels (map04750)
- Insulin secretion (map04911)
- GnRH signaling pathway (map04912)
- Estrogen signaling pathway (map04915)
- Melanogenesis (map04916)
- Thyroid hormone synthesis (map04918)
- Thyroid hormone signaling pathway (map04919)
- Adipocytokine signaling pathway (map04920)
- Oxytocin signaling pathway (map04921)
- Glucagon signaling pathway (map04922)
- Renin secretion (map04924)
- Aldosterone synthesis and secretion (map04925)
- Relaxin signaling pathway (map04926)
- Cortisol synthesis and secretion (map04927)
- Parathyroid hormone synthesis, secretion and action (map04928)
- GnRH secretion (map04929)
- Type II diabetes mellitus (map04930)
- AGE-RAGE signaling pathway in diabetic complications (map04933)
- Cushing syndrome (map04934)
- Growth hormone synthesis, secretion and action (map04935)
- Alcoholic liver disease (map04936)
- Endocrine and other factor-regulated calcium reabsorption (map04961)
- Salivary secretion (map04970)
- Gastric acid secretion (map04971)
- Pancreatic secretion (map04972)
- Carbohydrate digestion and absorption (map04973)
- Protein digestion and absorption (map04974)
- Mineral absorption (map04978)
- Alzheimer disease (map05010)
- Parkinson disease (map05012)
- Amyotrophic lateral sclerosis (map05014)
- Huntington disease (map05016)
- Spinocerebellar ataxia (map05017)
- Prion disease (map05020)
- Pathways of neurodegeneration - multiple diseases (map05022)
- Amphetamine addiction (map05031)
- Morphine addiction (map05032)
- Nicotine addiction (map05033)
- Alcoholism (map05034)
- Shigellosis (map05131)
- Pertussis (map05133)
- Yersinia infection (map05135)
- Leishmaniasis (map05140)
- Chagas disease (map05142)
- African trypanosomiasis (map05143)
- Toxoplasmosis (map05145)
- Amoebiasis (map05146)
- Tuberculosis (map05152)
- Hepatitis B (map05161)
- Human cytomegalovirus infection (map05163)
- Human T-cell leukemia virus 1 infection (map05166)
- Kaposi sarcoma-associated herpesvirus infection (map05167)
- Epstein-Barr virus infection (map05169)
- Human immunodeficiency virus 1 infection (map05170)
- Pathways in cancer (map05200)
- Chemical carcinogenesis - receptor activation (map05207)
- Glioma (map05214)
- Non-small cell lung cancer (map05223)
- Hepatocellular carcinoma (map05225)
- PD-L1 expression and PD-1 checkpoint pathway in cancer (map05235)
- Hypertrophic cardiomyopathy (map05410)
- Arrhythmogenic right ventricular cardiomyopathy (map05412)
- Dilated cardiomyopathy (map05414)
- Diabetic cardiomyopathy (map05415)
- Lipid and atherosclerosis (map05417)
- Fluid shear stress and atherosclerosis (map05418)

[Networks]
- Human T-cell leukemia virus 1 (HTLV-1) (nt06160)
- Human immunodeficiency virus 1 (HIV-1) (nt06161)
- Hepatitis B virus (HBV) (nt06162)
- Kaposi sarcoma-associated herpesvirus (KSHV) (nt06164)
- Epstein-Barr virus (EBV) (nt06165)
- Human cytomegalovirus (HCMV) (nt06167)
- Yersinia (nt06183)
- ERK signaling (cancer) (nt06210)
- PI3K signaling (cancer) (nt06214)
- Calcium signaling (cancer) (nt06220)
- Hepatocellular carcinoma (nt06263)
- Non-small cell lung cancer (nt06266)
- Glioma (nt06273)
- Renin-angiotensin-aldosterone signaling (nt06316)
- CaSR-PTH signaling (nt06318)
- TRH-TSH-TH signaling (nt06322)
- KISS1-GnRH-LH/FSH-E2 signaling (nt06323)
- Alzheimer disease (nt06460)
- Huntington disease (nt06461)
- Spinocerebellar ataxia (nt06462)
- Parkinson disease (nt06463)
- Amyotrophic lateral sclerosis (nt06464)
- Prion disease (nt06465)
- Pathways of neurodegeneration (nt06466)
- Calcium signaling (nt06528)
- TCR/BCR signaling (nt06537)
- Cytoskeleton in muscle cells (nt06539)
- Neuroactive ligand signaling (nt06544)
- Lysosome (nt06551)

[Classification]
- Classification of Japanese OTC drugs > Nourishing tonics and health supplements > 44 Calcium based drugs

This compound is Calcium cation.
KEGG compound C00076
Also called: Ca2+; Calcium(2+); Calcium ion

[Cross-references]
- CAS: 14127-61-8
- PubChem: 3376
- ChEBI: 22984 29108
- PDB-CCD: CA[PDBj]
- J-GLOBAL: J3.736B
